LPS lipid A biosynthesis in Escherichia coli O6:H1 (strain CFT073 / ATCC 700928 / UPEC)

Class: Bacterial outer membrane biogenesis

Member: Bifunctional protein GlmU, gene glmU (c4655), UniProt Q8FBT3, EC 2.7.7.23, 2.3.1.157
  alpha-D-glucosamine 1-phosphate + acetyl-CoA = N-acetyl-alpha-D-glucosamine 1-phosphate + CoA + H(+) [RHEA:13725]
  N-acetyl-alpha-D-glucosamine 1-phosphate + UTP + H(+) = UDP-N-acetyl-alpha-D-glucosamine + diphosphate [RHEA:13509]
  Cofactors: Mg(2+)
  Location: Cytoplasm
  Function: Catalyzes the last two sequential reactions in the de novo biosynthetic pathway for UDP-N-acetylglucosamine (UDP-GlcNAc). The C-terminal domain catalyzes the transfer of acetyl group from acetyl coenzyme A to glucosamine-1-phosphate (GlcN-1-P) to produce N-acetylglucosamine-1-phosphate (GlcNAc-1-P), which is converted into UDP-GlcNAc by the transfer of uridine 5-monophosphate (from uridine 5-triphosphate), a reaction catalyzed by the N-terminal domain.
  Evidence for the pathway: by sequence model
